dTDP-6-deoxy-D-allose biosynthesis
KEGG module M00794
Class: Pathway modules > Biosynthesis of terpenoids and polyketides > Polyketide sugar unit biosynthesis

Reaction steps:
1) dTDP-4-oxo-6-deoxy-D-glucose => dTDP-4-oxo-6-deoxy-D-allose. dTDP-4-oxo-6-deoxy-D-glucose <=> dTDP-4-oxo-6-deoxy-D-allose (R06437, EC 5.1.3.27); catalysed by dTDP-4-dehydro-6-deoxy-D-glucose 3-epimerase (tylJ, gerF, K13312).
2) dTDP-4-oxo-6-deoxy-D-allose => dTDP-6-deoxy-D-allose. dTDP-6-deoxy-D-allose + NAD+ <=> dTDP-4-oxo-6-deoxy-D-allose + NADH + H+ (R06438, EC 1.1.1.364); catalysed by dTDP-4-dehydro-6-deoxy-alpha-D-gulose 4-ketoreductase (tylD, gerKI, K13313). Alternatively: dTDP-6-deoxy-D-allose + NADP+ <=> dTDP-4-oxo-6-deoxy-D-allose + NADPH + H+ (R10573, EC 1.1.1.364); catalysed by dTDP-4-dehydro-6-deoxy-alpha-D-gulose 4-ketoreductase (tylD, gerKI, K13313).

Required orthologs, block by block:
1) dTDP-4-dehydro-6-deoxy-D-glucose 3-epimerase (tylJ, gerF, K13312)
2) dTDP-4-dehydro-6-deoxy-alpha-D-gulose 4-ketoreductase (tylD, gerKI, K13313)

Logical definition:
K13312 K13313

Organisms with the complete set:
- 2 genomes: Bacteria 2
- Including Streptomyces sp. Mg1, Streptomyces goshikiensis

Pathways:
- Polyketide sugar unit biosynthesis (map00523)
- Metabolic pathways (map01100)
- Biosynthesis of secondary metabolites (map01110)
- Biosynthesis of nucleotide sugars (map01250)

Reaction modules:
- RM036  Epimerization and reduction in deoxysugar biosynthesis
